Relations of Homo sapiens CMPK1 in HumanCyc, through Pathway Commons
The pairs below are inferred automatically from reactions and complexes. Any citations are for those, not for the pair itself.

CMPK1 catalyses a step that follows the step catalysed by ADPRM [PMID 11912132]; CANT1 [PMID 11912132]; CDIPT [PMID 2425833, 8110188, 9407135, 10462544, 11912132]; CEPT1 [PMID 226153, 8244986, 10191259, 10462544, 11912132, 12221122]; CHPT1 [PMID 10191259, 10462544, 11912132, 12221122]; CRLS1 [PMID 10462544, 10799718, 11912132, 16457353]; DCTPP1 [PMID 11912132]; DPAGT1 [PMID 10462544, 11912132]; ENTPD1 [PMID 8955160, 11912132]; NUDT14 [PMID 11912132]; PGS1 [PMID 10462544, 10799718, 11912132]; PPCS [PMID 11912132, 11923312]; SELENOI [PMID 10191259, 10462544, 11912132, 12221122, 17132865]; ST3GAL1 [PMID 11912132]; ST3GAL2 [PMID 8920913, 11912132, 12716912]; ST3GAL3 [PMID 1606358, 8333853, 11912132, 22735313, 35508452]; ST3GAL4 [PMID 7901202, 11912132]; ST3GAL5 [PMID 3064817, 9822625, 11912132, 16934889]; ST3GAL6 [PMID 10206952, 11912132]; ST6GAL1 [PMID 849932, 4723915, 11912132, 35508452]; ST6GAL2 [PMID 11912132]; ST6GALNAC2 [PMID 11912132]; ST6GALNAC3 [PMID 11912132]; ST6GALNAC4 [PMID 11062056, 11912132]; ST6GALNAC5 [PMID 11912132].
CMPK1 catalyses a step that follows the step catalysed by ST6GALNAC6 [PMID 11912132, 35508452]; ST8SIA1 [PMID 1606358, 7937974, 8058740, 8195250, 8631981, 8706663 and 1 more]; ST8SIA2 [PMID 11912132]; ST8SIA3 [PMID 11912132]; UCK1 [PMID 8812458, 10462544, 11306702, 11912132, 12199906]; UCK2 [PMID 8812458, 10462544, 11306702, 11912132, 12199906]; UCKL1 [PMID 11912132].